Spp1
Organism: Mus musculus
Protein name: Osteopontin

Receptors in cell-cell communication lists:
Cd44 (CD44 antigen): listed by Baccin 2020, CellChatDB v2, CellTalkDB, ConnectomeDB2025, LIANA mouse consensus, NicheNet v1, Skelly 2018; SPP1 signalling; secreted signaling; ecm ligand; curators' verdict: correct; PMID 21907263, 31028902, 10657301, 11825898, 12377945, 39095854
Itga4 (Integrin alpha-4): listed by CellTalkDB, ConnectomeDB2025, NicheNet v1, Skelly 2018; inferred from the human pair; PMID 9547293, 19417209
Itga9 (Integrin alpha-9): listed by CellTalkDB, ConnectomeDB2025, NicheNet v1, Skelly 2018; inferred from the human pair; PMID 23192608, 21321126, 10593924, 16005200, 19417209
Itgav (Integrin alpha-V): listed by CellTalkDB, ConnectomeDB2025, NicheNet v1, Skelly 2018; inferred from the human pair; PMID 31028902, 17456474, 10835423, 16005200, 7592829
Itgb1 (Integrin beta-1): listed by CellTalkDB, ConnectomeDB2025, NicheNet v1, Skelly 2018; PMID 10593924, 16005200, 19417209, 35414038, 39721032, 7592829
Itga4+Itgb1: listed by Baccin 2020, CellChatDB v2, LIANA mouse consensus; SPP1 signalling; secreted signaling; ecm ligand; curators' verdict: correct; PMID 21907263, 16988024
Itga5 (Integrin alpha-5): listed by ConnectomeDB2025, NicheNet v1, Skelly 2018; inferred from the human pair; predicted; PMID 39721032
Itga5+Itgb1: listed by Baccin 2020, CellChatDB v2, LIANA mouse consensus; SPP1 signalling; secreted signaling; ecm ligand; curators' verdict: correct; PMID 21907263, 16988024
Itga8 (Integrin alpha-8): listed by CellTalkDB, ConnectomeDB2025, NicheNet v1; predicted; PMID 9614184, 35414038
Itga8+Itgb1: listed by Baccin 2020, CellChatDB v2, LIANA mouse consensus; SPP1 signalling; secreted signaling; ecm ligand; curators' verdict: correct; PMID 21907263, 16988024
Itga9+Itgb1: listed by Baccin 2020, CellChatDB v2, LIANA mouse consensus; SPP1 signalling; secreted signaling; ecm ligand; curators' verdict: correct; PMID 21907263, 16988024
Itgav+Itgb1: listed by Baccin 2020, CellChatDB v2, LIANA mouse consensus; SPP1 signalling; secreted signaling; ecm ligand; curators' verdict: correct; PMID 21907263, 16988024
Itgav+Itgb3: listed by Baccin 2020, CellChatDB v2, LIANA mouse consensus; SPP1 signalling; secreted signaling; ecm ligand; curators' verdict: correct; PMID 21907263, 16988024
Itgav+Itgb5: listed by Baccin 2020, CellChatDB v2, LIANA mouse consensus; SPP1 signalling; secreted signaling; ecm ligand; curators' verdict: correct; PMID 21907263, 16988024
Itgav+Itgb6: listed by Baccin 2020, CellChatDB v2, LIANA mouse consensus; SPP1 signalling; secreted signaling; ecm ligand; curators' verdict: correct; PMID 21907263, 16988024
Itgb3 (Integrin beta-3): listed by CellTalkDB, ConnectomeDB2025, NicheNet v1; inferred from the human pair; PMID 31028902, 7532190, 7925641, 16005200, 7592829
Itgb5 (Integrin beta-5): listed by CellTalkDB, ConnectomeDB2025, NicheNet v1; inferred from the human pair; PMID 10797562, 16005200, 7592829
S1pr1 (Sphingosine 1-phosphate receptor 1): listed by Baccin 2020, LIANA mouse consensus, Skelly 2018; ecm ligand; curators' verdict: incorrect
Ccr8 (C-C chemokine receptor type 8): listed by LIANA mouse consensus
Itga4+Itgb7: listed by Baccin 2020; ecm ligand; curators' verdict: correct; PMID 16988024
Itgb6 (Integrin beta-6): listed by ConnectomeDB2025; inferred from the human pair; PMID 16005200
Ncstn (Nicastrin): listed by NicheNet v1; predicted
Ptger4 (Prostaglandin E2 receptor EP4 subtype): listed by LIANA mouse consensus
Sdc1 (Syndecan-1): listed by NicheNet v1; predicted